MNXR163605: 1H-pyrrole-2-carbonyl-[peptidyl-carrier protein] brominase

Reaction: FADH2 (MNXM1105762) + O2 (MNXM735438) + bromide (MNXM740736) + Pyrrole-2-carbonyl-[pcp] (MNXM7724) = FAD (MNXM1364149) + 5-Bromo-1H-pyrrole-2-carbonyl-[peptidyl-carrier protein] (MNXM743696) + 2 H2O (WATER)
Not balanced or not checked.
Compounds:
- FADH2 (MNXM1105762; chebi:58307), C27H33N9O15P2, charge -2, SMILES CC1=CC2=C(C=C1C)N(C[C@H](O)[C@H](O)[C@H](O)COP(=O)([O-])OP(=O)([O-])OC[C@H]1O[C@@H](N3C=NC4=C3N=CN=C4N)[C@H](O)[C@@H]1O)C1=C(N2)C(=O)NC(=O)N1
- O2 (MNXM735438; chebi:15379), O2, charge 0, SMILES O=O
- bromide (MNXM740736; chebi:15858), Br, charge -1, SMILES [Br-]
- Pyrrole-2-carbonyl-[pcp] (MNXM7724; keggC:C12483), C5H4NOS*, charge 0, SMILES [*]SC(=O)C1=CC=CN1
- FAD (MNXM1364149; chebi:57692), C27H33N9O15P2, charge 0, SMILES CC1=CC2=C(C=C1C)N(C[C@H](O)[C@H](O)[C@H](O)COP(=O)(O)OP(=O)(O)OC[C@H]1O[C@@H](N3C=NC4=C3N=CN=C4N)[C@H](O)[C@@H]1O)C1=NC(=O)NC(=O)C1=N2
- 5-Bromo-1H-pyrrole-2-carbonyl-[peptidyl-carrier protein] (MNXM743696; keggC:C21862), C5H3BrNOS*, charge 0, SMILES [*]SC(=O)C1=CC=C(Br)N1
- H2O (WATER; mnx:WATER), H2O, charge 0, SMILES [H]O[H]
EC numbers: 1.14.19.57 (1H-pyrrole-2-carbonyl-[peptidyl-carrier protein] brominase)

The same reaction in each source database:
- KEGG R12027: Pyrrole-2-carbonyl-[pcp] + FADH2 + Bromide + Oxygen <=> 5-Bromo-1H-pyrrole-2-carbonyl-[peptidyl-carrier protein] + FAD + 2 H2O
